CYP17A1 (Steroid 17-alpha-hydroxylase/17,20 lyase, P05093), Homo sapiens

Lipid metabolism enzyme curated in SwissLipids (SLP:000001611). Curated reactions: 9.

1. reduced-[NADPH--hemoprotein reductase] + O2 + pregnenolone => H2O + 17alpha-hydroxypregnenolone + H+ + oxidized-[NADPH--hemoprotein reductase] (RHEA:50237)
2. O2 + progesterone + reduced-[NADPH--hemoprotein reductase] => 17alpha-hydroxyprogesterone + H2O + oxidized-[NADPH--hemoprotein reductase] + H+ (RHEA:46309)
3. O2 + reduced-[NADPH--hemoprotein reductase] + 17alpha-hydroxypregnenolone => oxidized-[NADPH--hemoprotein reductase] + 3beta-hydroxyandrost-5-en-17-one + 2 H+ + H2O + acetate (RHEA:50245)
4. 1 17alpha-hydroxyprogesterone + 1 O2 + 1 FMNH2 => 1 androstenedione + 1 H2O + 1 FMN + 2 H+ + 1 acetate (RHEA:14754)
5. 1 O2 + 1 17alpha-hydroxyprogesterone + 1 FMNH2 => 1 FMN + 1 H2O + 1 H+ + 1 16alpha,17alpha-dihydroxyprogesterone (RHEA:53217)
6. 1 FMNH2 + 1 O2 + 1 16alpha,17alpha-dihydroxyprogesterone => 1 H+ + 1 FMN + 1 6beta,16alpha,17alpha-trihydroxyprogesterone + 1 H2O (RHEA:53221)
7. 1 16alpha,17alpha-dihydroxypregnenolone + 1 FMNH2 + 1 O2 => 1 FMN + 2 H+ + 1 acetate + 1 3beta,16alpha-dihydroxy-androst-5-en-17-one + 1 H2O (RHEA:53225)
8. 1 FMNH2 + 1 O2 + 1 androstenedione => 1 16alpha-hydroxyandrost-4-ene-3,17-dione + 1 H+ + 1 H2O + 1 FMN (RHEA:53229)
9. 3β-hydroxyandrost-5-en-17-one + O2 + reduced [NADPH—hemoprotein reductase] => 3β,16α-dihydroxy-androst-5-en-17-one + H2O + H+ + oxidized [NADPH—hemoprotein reductase] (RHEA:47221)